Organism: Escherichia coli K-12 MG1655
Location: Cell membrane; Multi-pass membrane protein (Potential)
General function: Involved in metal ion transmembrane transporter activity
Specific function: Mediates zinc uptake. May also transport other divalent cations

Gene Ontology
Component: cell part; membrane
Function: cation transmembrane transporter activity; ion transmembrane transporter activity; metal ion transmembrane transporter activity; substrate-specific transmembrane transporter activity; transmembrane transporter activity; transporter activity
Process: cation transport; establishment of localization; ion transport; metal ion transport; transmembrane transport; transport

References
PMID 11258796, PMID 11206551

Protein: Zinc transporter zupT (zupT, Z4397, UniProt P0A8H5)